A lipid-related gene of Rattus norvegicus (LIPID MAPS Proteome Database).

Function: Is a regulator of lipid catabolism essential for adipocyte differentiation. Necessary for correct lipid storage and lipid droplets maintenance; may play a tissue-autonomous role in controlling lipid storage in adipocytes and in preventing ectopic lipid droplet formation in non-adipose tissues. May also be involved in the central regulation of energy homeostasis (By similarity)
Similarity: Belongs to the seipin family
Subcellular Location: Endoplasmic reticulum membrane {ECO:0000250}; Multi-pass membrane protein .
GO process: fat cell differentiation (ISS); lipid catabolic process (IEA); lipid particle organization (ISS); lipid storage (ISS); negative regulation of lipid catabolic process (ISS)
GO component: integral component of endoplasmic reticulum membrane (ISS)
Domains: Adipose-regulatory protein, Seipin

Name of this entry: Bscl2, Berardinelli-Seip congenital lipodystrophy 2 (seipin) (Rattus norvegicus).